Participants:
- a beta-D-galactosyl-(1->4)-N-acetyl-beta-D-6-sulfooxy-glucosaminyl derivative [β-D-galactosyl-(1→4)-N-acetyl-β-D-6-sulfooxy-glucosaminide(1−)]: CHEBI:149663; formula C14H23NO14SR, charge -1; SMILES *O[C@@H]1O[C@H](COS(=O)(=O)[O-])[C@@H](O[C@@H]2O[C@H](CO)[C@H](O)[C@H](O)[C@H]2O)[C@H](O)[C@H]1NC(C)=O
- CMP-N-acetyl-beta-neuraminate [CMP-N-acetyl-β-neuraminate(2−)]: CHEBI:57812; formula C20H29N4O16P, charge -2; SMILES CC(=O)N[C@H]1[C@H]([C@H](O)[C@H](O)CO)O[C@](OP(=O)([O-])OC[C@H]2O[C@@H](n3ccc(N)nc3=O)[C@H](O)[C@@H]2O)(C(=O)[O-])C[C@@H]1O
- an alpha-Neu5Ac-(2->3)-beta-D-Gal-(1->4)-beta-D-GlcNAc6S derivative [N-acetyl-α-neuraminosyl-(2→3)-β-D-galactosyl-(1→4)-N-acetyl-β-D-6-sulfooxy-glucosaminide(2−)]: CHEBI:145345; formula C25H39N2O22SR, charge -2; SMILES *O[C@@H]1O[C@H](COS(=O)(=O)[O-])[C@@H](O[C@@H]2O[C@H](CO)[C@H](O)[C@H](O[C@]3(C(=O)[O-])C[C@H](O)[C@@H](NC(C)=O)[C@H]([C@H](O)[C@H](O)CO)O3)[C@H]2O)[C@H](O)[C@H]1NC(C)=O
- CMP [cytidine 5'-monophosphate(2−)]: CHEBI:60377; formula C9H12N3O8P, charge -2; SMILES Nc1ccn([C@@H]2O[C@H](COP(=O)([O-])[O-])[C@@H](O)[C@H]2O)c(=O)n1
- H(+) [hydron]: CHEBI:15378; formula H, charge 1; SMILES [H+]
Reaction SMILES (left to right): *O[C@@H]1O[C@H](COS(=O)(=O)[O-])[C@@H](O[C@@H]2O[C@H](CO)[C@H](O)[C@H](O)[C@H]2O)[C@H](O)[C@H]1NC(C)=O.[H][C@@]1([C@H](O)[C@H](O)CO)O[C@](OP(=O)([O-])OC[C@H]2O[C@@H](N3C=CC(N)=NC3=O)[C@H](O)[C@@H]2O)(C(=O)[O-])C[C@H](O)[C@H]1NC(C)=O>>*O[C@@H]1O[C@H](COS(=O)(=O)[O-])[C@@H](O[C@@H]2O[C@H](CO)[C@H](O)[C@H](O[C@]3(C(=O)[O-])C[C@H](O)[C@@H](NC(C)=O)[C@]([H])([C@H](O)[C@H](O)CO)O3)[C@H]2O)[C@H](O)[C@H]1NC(C)=O.NC1=NC(=O)N([C@@H]2O[C@H](COP(=O)([O-])[O-])[C@@H](O)[C@H]2O)C=C1.[H+]
Status: approved, chemically balanced.

Literature: PMID:38034954

These participants make up RHEA:82907: a beta-D-galactosyl-(1->4)-N-acetyl-beta-D-6-sulfooxy-glucosaminyl derivative + CMP-N-acetyl-beta-neuraminate = an alpha-Neu5Ac-(2->3)-beta-D-Gal-(1->4)-beta-D-GlcNAc6S derivative + CMP + H(+)
General form of 1 reaction(s):
- an N(4)-{alpha-Neu5Ac-(2->6)-beta-D-Gal-(1->4)-beta-D-GlcNAc-(1->2)-alpha-D-Man-(1->3)-[beta-D-Gal-(1->4)-6-O-sulfo-beta-D-GlcNAc-(1->3)-beta-D-Gal-(1->4)-beta-D-GlcNAc-(1->3)-beta-D-Gal-(1->4)-beta-D-GlcNAc-(1->2)-alpha-D-Man-(1->6)]-beta-D-Man-(1->4)-beta-D-GlcNAc-(1->4)-beta-D-GlcNAc}-L-asparaginyl-[protein] + CMP-N-acetyl-beta-neuraminate = an N(4)-{alpha-Neu5Ac-(2->6)-beta-D-Gal-(1->4)-beta-D-GlcNAc-(1->2)-alpha-D-Man-(1->3)-[alpha-Neu5Ac-(2->3)-beta-D-Gal-(1->4)-6-O-sulfo-beta-D-GlcNAc-(1->3)-beta-D-Gal-(1->4)-beta-D-GlcNAc-(1->3)-beta-D-Gal-(1->4)-beta-D-GlcNAc-(1->2)-alpha-D-Man-(1->6)]-beta-D-Man-(1->4)-beta-D-GlcNAc-(1->4)-beta-D-GlcNAc}-L-asparaginyl-[protein] + CMP + H(+) (RHEA:82987)
